Pathway: LPS lipid A biosynthesis
Organism: Corynebacterium aurimucosum (strain ATCC 700975 / DSM 44827 / CIP 107346 / CN-1) (Corynebacterium nigricans)

Class: Bacterial outer membrane biogenesis

Member: Bifunctional protein GlmU, gene glmU (cauri_0894), UniProt C3PF87, EC 2.7.7.23, 2.3.1.157
  alpha-D-glucosamine 1-phosphate + acetyl-CoA = N-acetyl-alpha-D-glucosamine 1-phosphate + CoA + H(+) [RHEA:13725]
  N-acetyl-alpha-D-glucosamine 1-phosphate + UTP + H(+) = UDP-N-acetyl-alpha-D-glucosamine + diphosphate [RHEA:13509]
  Cofactors: Mg(2+)
  Location: Cytoplasm
  Evidence for the pathway: by sequence model
